Double-Stranded-DNAs (cpd26983) in ModelSEED biochemistry

formula C30H42O38P8R10, charge -8; SMILES *OP(=O)([O-])OC[C@H]1O[C@@H](*)C[C@@H]1OP(=O)([O-])OC[C@H]1O[C@@H](*)C[C@@H]1OP(=O)([O-])OC[C@H]1O[C@@H](*)C[C@@H]1OP(=O)([O-])O*.*OP(=O)([O-])OC[C@H]1O[C@@H](*)C[C@@H]1OP(=O)([O-])OC[C@H]1O[C@@H](*)C[C@@H]1OP(=O)([O-])OC[C@H]1O[C@@H](*)C[C@@H]1OP(=O)([O-])O*

Synonyms: a double stranded DNA

MetaCyc Double-Stranded-DNAs

Formed in:
- H2O [inside] + ATP [inside] + Double-Stranded-DNAs [outside] => ADP [inside] + Phosphate [inside] + H+ [inside] + Double-Stranded-DNAs [inside] (rxn59290)
- H2O + Double-Stranded-DNAs <=> Double-Stranded-DNAs + Nucleoside-Monophosphates (rxn60844)
Consumed in:
- Double-Stranded-DNAs <=> 5-phosphodinucleotides + 5-phosphooligonucleotides (rxn17813, EC 3.1.21.1)
- H2O + Double-Stranded-DNAs <=> 3-phosphooligonucleotides + 5-hydroxyoligonucleotides (rxn17820, EC 3.1.22.1)
- ATP + Double-Stranded-DNAs <=> ADP + Phosphate + Negatively-super-coiled-DNAs (rxn18991, EC 5.6.2.b, 5.99.1.3)
- Double-Stranded-DNAs <=> 5-phosphooligonucleotides (rxn26019, EC 3.1.11.5)
- Double-Stranded-DNAs <=> 5-Phosphomononucleotides + Single-Stranded-DNAs (rxn26089, EC 3.1.11.-)
- H2O + Double-Stranded-DNAs <=> 2 5-phosphooligonucleotides (rxn41343, EC 3.1.11.5, 3.1.21.1)
- H2O + Double-Stranded-DNAs <=> 2 Double-Stranded-DNA-with-terminal-PO4s (rxn42062, EC 3.1.21.4)
- H2O + Double-Stranded-DNAs <=> Double-Stranded-DNA-with-terminal-PO4s (rxn47053, EC 3.1.21.5)
- H2O + Double-Stranded-DNAs <=> 5-Dephospho-DNA + 3-phosphooligo-deoxyribonucleotides (rxn47130, EC 3.1.22.1)
- H2O + Double-Stranded-DNAs <=> 5-Phosphomononucleotides + Single-Stranded-DNAs (rxn47648)
- H2O + ATP + Double-Stranded-DNAs <=> ADP + Phosphate + 2 Double-Stranded-DNA-with-terminal-PO4s (rxn59520)